Automatic matches of the figure's words to Homo sapiens gene names (unchecked): MYD88, TRAF6, ECSIT, TAB2, TAB1, BAD
Automatic matches of the figure's words to Mus musculus gene names (unchecked): Myd88, Traf6, Ecsit, Tab2, Tab1, Bad

Caption: TRAF6 mediates signaling transduction pathway. TRAF6 participates in multiple signaling pathways. In the MyD88-dependent pathway of TLR4 signaling pathway, TRAF6 interacts with IRAK and forms the IRAK-TRAF6-TAK1-TAB 1TAB 2 complex and subsequently activates the MAPKs (ERK1, ERK2, p38, and JNK). Ultimately, NF-κB and AP-1 are activated. In the MyD88-independent pathway, TRIF recruits TRAF6 and activates TAK1 to induce NF-κB activation. In RANK signaling pathway, activated RANK interacts with TRAF6 and thereby mediates activation of PI3K-AKT and NF-κB. Akt can phosphorylate Bcl-xL/Bcl-2 associated death promoter (Bad) and Forkhead family members, thus inhibiting apoptosis. In addition, TRAF6 interacts with ECSIT protein results in increasing levels of ROS
Paper: The relationship between TRAF6 and tumors. Jiaoduan Li, et al. Cancer Cell Int. 2020;20:429. PMC7469280, F2
Pathway figure: TRAF6 mediates signaling transduction pathway
